TH1020
Mus musculus, Comparative Toxicogenomics Database, MeSH C000612980

TH1020 results in decreased expression of protein:
- Myd88 (PMID 33571619)
